All-trans-nonaprenyl diphosphate synthase [geranyl-diphosphate specific] (Solanesyl diphosphate synthase 2, chloroplastic, SPS2, UniProt Q76FS5)

Organism: Arabidopsis thaliana
EC: 2.5.1.85

Reactions catalysed:
Geranyl-PP + 7 Isopentenyl pyrophosphate => Solanesyl pyrophosphate + 7 Pyrophosphate

Function:
Involved in providing solanesyl diphosphate for plastoquinone-9 (PQ-9) formation in plastids (PubMed:15784989, PubMed:23913686) (Probable). Catalyzes the elongation of the prenyl side chain of PQ-9 in plastids (PubMed:23913686). Contributes to the biosynthesis of plastochromanol-8 (PC-8) in plastids (PubMed:23913686). Does not contribute to the synthesis of tocopherol or ubiquinone (PubMed:23913686). PQ-9 and PC-8 are lipophylic antioxidant that act as protectant against photooxidative stress under high light stress conditions (PubMed:23913686). Prefers geranylgeranyl diphosphate to farnesyl diphosphate as substrate (PubMed:15784989). No activity with geranyl diphosphate or dimethylallyl diphosphate as substrate (PubMed:15784989).